Caption: Glutamine and asparagine in angiogenesis. Glutamine plays a key role in EC metabolism: it constitutes a major precursor for macromolecules biosynthesis and the main substrate for TCA cycle anaplerosis, it participates in redox homeostasis and is also shown to be a precursor for lipid biosynthesis in ECs through reductive carboxylation. Glutamine deprivation or GLS1 blockade/deletion leads to a severe defect in proliferation and migration in ECs. Asparagine supplementation (together with α-ketoglutarate) rescues the phenotype showing an interlink between glutamine catabolism pathway and asparagine synthesis via ASNS. Proliferative defect following glutamine deprivation or GLS1 blockade/deletion in ECs can be partially rescued through macropinocytosis.
Paper: Angiogenesis revisited from a metabolic perspective: role and therapeutic implications of endothelial cell metabolism. Nihed Draoui, et al. Open Biol. 2017 Dec;7(12):170219. PMC5746547, F3
Pathway figure: Glutamine and asparagine in angiogenesis
